Rational Design and Evaluation of Novel TGR5 Agonists for Diabetes
Rational Design and Evaluation of Novel TGR5 Agonists for Diabetes. Rachana S. Bhimanwar, et al. Molecules. 2026 Apr;31(7). PMC13075183, F4

Synthetic pathway for designed coumarin derivatives
